Ortholog: mucin-3/12/17
KEGG ortholog K22018
Symbol: MUC3_12_17

[Functional classification]
* KEGG Orthology (KO) > Brite Hierarchies > Protein families: genetic information processing > Membrane trafficking
* Membrane trafficking > Others > Mucins > Membrane bound mucins

[Genes in model organisms]
* Homo sapiens (human): MUC12, 124906647, MUC17, MUC3A, MUC3B
* Mus musculus (house mouse): Muc3a, Muc17
* Rattus norvegicus (rat): Muc3l1

[References]
* Williams SJ et al. Two novel mucin genes down-regulated in colorectal cancer identified by differential display. Cancer Res 59:4083-9 (1999)
* Gum JR Jr et al. Initiation of transcription of the MUC3A human intestinal mucin from a TATA-less promoter and comparison with the MUC3B amino terminus. J Biol Chem 278:49600-9 (2003) doi:10.1074/jbc.M305769200
* Moniaux N et al. Characterization of human mucin MUC17. Complete coding sequence and organization. J Biol Chem 281:23676-85 (2006) doi:10.1074/jbc.M600302200
